A lipid-related gene of Saccharomyces cerevisiae S288c (LIPID MAPS Proteome Database).

Function: Binds to membranes enriched in phosphatidylinositol 3,5- bisphosphate (PtdIns(3,5)P2) and phosphatidylinositol 4,5- bisphosphate (PtdIns(4,5)P2). Required for endocytosis and localization of actin. {ECO:0000269 PubMed:10449404}.
Ptm: Phosphorylated by PRK1. {ECO:0000269 PubMed:11694597, ECO:0000269 PubMed:17287358, ECO:0000269 PubMed:17330950, ECO:0000269 PubMed:18407956, ECO:0000269 PubMed:19779198}.
Similarity: Belongs to the epsin family. {ECO:0000305}.
Similarity: Contains 1 ENTH (epsin N-terminal homology) domain. {ECO:0000255 PROSITE-ProRule:PRU00243}.
Similarity: Contains 2 UIM (ubiquitin-interacting motif) repeats. {ECO:0000255 PROSITE-ProRule:PRU00213}.
Subcellular Location: Cytoplasm. Membrane; Peripheral membrane protein. Note=Localizes in a punctate pattern. Found in the actin cortical patches, although the majority is located at the cell periphery.
KEGG pathways: Endocytosis
GO function: clathrin binding (TAS); lipid binding (IEA)
GO process: actin cortical patch assembly (IMP); actin filament organization (IMP); endocytosis (IMP)
GO component: actin cortical patch (TAS); membrane (IEA)
Domains: ENTH_VHS; Epsin-like_N; Ubiquitin interacting motif

Name of this entry: ENT2, Ent2p (Saccharomyces cerevisiae S288c).